Relations of Homo sapiens USP33 in PhosphoSitePlus, through Pathway Commons

USP33 has its phosphorylation controlled by AKT1 [PMID 36658650].